Thapsigargin
Cricetulus griseus, Comparative Toxicogenomics Database, MeSH D019284

Interactions in context:
- ABCB1A protein results in decreased susceptibility to Thapsigargin (PMID 7907587)
- ABCB1A protein results in increased export of Thapsigargin (PMID 7907587)
- Mitotane inhibits the reaction [ABCB1A protein results in decreased susceptibility to Thapsigargin] (PMID 7907587)

Effects on cell and tissue processes:
- Thapsigargin inhibits the reaction [Tamoxifen results in increased calcium-mediated signaling], in CHO Cells (PMID 12632256)
- Thapsigargin inhibits the reaction [arachidonyl dopamine affects cellular calcium ion homeostasis], in CHO Cells, Intracellular Space (PMID 26398720)
